Association of TGFB Canonical Signaling-Related Core Genes With Aortic Aneurysms and Aortic Dissections
Association of TGF-β Canonical Signaling-Related Core Genes With Aortic Aneurysms and Aortic Dissections. Jicheng Chen, et al. Front Pharmacol. 2022;13:888563. PMC9065418, F1

The-β/BMP signaling pathway. After cellular secretion, latent TGF-β forms a large latent complex (LLC) with latent transforming growth factor binding protein (LTBP). Upon release from the LTBP, TGF-β binds to receptors and TGFBR2 can trans-phosphorylate and activate TGFBR1 to form activated receptor dimers. Activation of receptor complex initiates canonical and non-canonical TGF-β signaling pathways. After binding to active ligands BMPs or GDFs, BMPR1 and BMPR2 form phosphorylated dimers and activate downstream SMAD1/5/8. SMAD6 and SMAD7 can inhibit TGF- β and BMP signaling pathways by inhibiting SMAD2/3 and SMAD1/5/8 phosphorylation, respectively. ECM, extracellular matrix; TGF- βs, transforming growth facotr-beta; TGFBRs, transforming growth factor-beta receptors; BMPs, Bone morphogenetic proteins; GDFs, growth and differentiation factors; SMADs, drosophila mothers against decapentaplegic proteins; ERK, extracellular signal-regulated kinases; JNK, c-Jun N-terminal kinase.

Text mining of the figure suggests these Homo sapiens genes: TGFBR1, SMAD2, SMAD3, SMAD4, HP, SMAD6, SMAD5, SMAD1
Text mining of the figure suggests these Mus musculus genes: Tgfbr1, Tgfbr2, Smad2, Smad3, Smad4, Hp, Smad6, Smad5, Smad1
